Organism: Neurospora crassa (strain ATCC 24698 / 74-OR23-1A / CBS 708.71 / DSM 1257 / FGSC 987)

Sub-pathway: L-histidine from 5-phospho-alpha-D-ribose 1-diphosphate
Step 2 of 9: Histidine biosynthesis trifunctional protein, gene his-3, UniProt P07685, EC 3.5.4.19, 3.6.1.31, 1.1.1.23
  1-(5-phospho-beta-D-ribosyl)-5'-AMP + H2O = 1-(5-phospho-beta-D-ribosyl)-5-[(5-phospho-beta-D-ribosylamino)methylideneamino]imidazole-4-carboxamide [RHEA:20049]
  1-(5-phospho-beta-D-ribosyl)-ATP + H2O = 1-(5-phospho-beta-D-ribosyl)-5'-AMP + diphosphate + H(+) [RHEA:22828]
  L-histidinol + 2 NAD(+) + H2O = L-histidine + 2 NADH + 3 H(+) [RHEA:20641]
  Cofactors: Zn(2+)
Step 3 of 9: Histidine biosynthesis trifunctional protein, gene his-3, UniProt P07685, EC 3.5.4.19, 3.6.1.31, 1.1.1.23
  1-(5-phospho-beta-D-ribosyl)-5'-AMP + H2O = 1-(5-phospho-beta-D-ribosyl)-5-[(5-phospho-beta-D-ribosylamino)methylideneamino]imidazole-4-carboxamide [RHEA:20049]
  1-(5-phospho-beta-D-ribosyl)-ATP + H2O = 1-(5-phospho-beta-D-ribosyl)-5'-AMP + diphosphate + H(+) [RHEA:22828]
  L-histidinol + 2 NAD(+) + H2O = L-histidine + 2 NADH + 3 H(+) [RHEA:20641]
  Cofactors: Zn(2+)
Step 4 of 9: 1-(5-phosphoribosyl)-5-[(5-phosphoribosylamino)methylideneamino] imidazole-4-carboxamide isomerase, gene his-7, UniProt Q7RXQ8, EC 5.3.1.16
  1-(5-phospho-beta-D-ribosyl)-5-[(5-phospho-beta-D-ribosylamino)methylideneamino]imidazole-4-carboxamide = 5-[(5-phospho-1-deoxy-D-ribulos-1-ylimino)methylamino]-1-(5-phospho-beta-D-ribosyl)imidazole-4-carboxamide [RHEA:15469]
  Location: Cytoplasm
Step 6 of 9: Imidazoleglycerol-phosphate dehydratase, gene 65E11.030, UniProt Q9HEG3, EC 4.2.1.19
  D-erythro-1-(imidazol-4-yl)glycerol 3-phosphate = 3-(imidazol-4-yl)-2-oxopropyl phosphate + H2O [RHEA:11040]
Step 9 of 9: Histidine biosynthesis trifunctional protein, gene his-3, UniProt P07685, EC 3.5.4.19, 3.6.1.31, 1.1.1.23
  1-(5-phospho-beta-D-ribosyl)-5'-AMP + H2O = 1-(5-phospho-beta-D-ribosyl)-5-[(5-phospho-beta-D-ribosylamino)methylideneamino]imidazole-4-carboxamide [RHEA:20049]
  1-(5-phospho-beta-D-ribosyl)-ATP + H2O = 1-(5-phospho-beta-D-ribosyl)-5'-AMP + diphosphate + H(+) [RHEA:22828]
  L-histidinol + 2 NAD(+) + H2O = L-histidine + 2 NADH + 3 H(+) [RHEA:20641]
  Cofactors: Zn(2+)

Pathway: L-histidine biosynthesis (amino-acid biosynthesis) in Neurospora crassa (strain ATCC 24698 / 74-OR23-1A / CBS 708.71 / DSM 1257 / FGSC 987).
